Pathway figure: Intestinal translocation of K
Paper: Klebsiella pneumoniae Translocates across the Intestinal Epithelium via Rho GTPase- and Phosphatidylinositol 3-Kinase/Akt-Dependent Cell Invasion. Chun-Ru Hsu, et al. Infect Immun. 2015 Feb;83(2):769-779. PMC4294243, FIG 7

Caption: Model for intestinal translocation of K. pneumoniae. Gastrointestinal K. pneumoniae translocates across the intestinal epithelium via a transcellular mechanism by active bacterial invasion. Adhesion and interaction between K. pneumoniae and intestinal epithelial cells (with unidentified factors) trigger the cellular signal transduction cascades. Host Rho family GTPases Rho and Cdc42 and the PI3K/Akt pathway are activated to induce cell cytoskeleton rearrangements, which lead to engulfment and invasion of bacteria. Intracellular K. pneumoniae cells can survive, replicate, and exit the cell at the basal membrane (by an unidentified mechanism). Transcellular passage allows K. pneumoniae to penetrate the intestinal barrier, enter systemic circulation, and access extraintestinal locations to cause disease.
